Lead
Mugil cephalus, Comparative Toxicogenomics Database, MeSH D007854

Interactions in context:
- [Zinc co-treated with Copper co-treated with Lead co-treated with Chromium co-treated with Polychlorinated Biphenyls co-treated with DDT] results in increased activity of CAT protein (PMID 15642630)
- [Zinc co-treated with Copper co-treated with Lead co-treated with Chromium co-treated with Polychlorinated Biphenyls co-treated with DDT] results in increased activity of SOD1 protein (PMID 15642630)
- [Zinc co-treated with Copper co-treated with Lead co-treated with Chromium co-treated with Polychlorinated Biphenyls co-treated with DDT] results in increased activity of SOD2 protein (PMID 15642630)
